Organism: Bacteroides thetaiotaomicron (strain ATCC 29148 / DSM 2079 / JCM 5827 / CCUG 10774 / NCTC 10582 / VPI-5482 / E50)

Sub-pathway: myo-inositol from D-glucose 6-phosphate
Step 1 of 2: Inositol-3-phosphate synthase 1, gene BT_1526, UniProt Q8A7J8, EC 5.5.1.4
  D-glucose 6-phosphate = 1D-myo-inositol 3-phosphate [RHEA:10716] PMID:35725777
  Cofactors: NAD(+)
  Location: Membrane; Single-pass membrane protein
  Evidence for the pathway: curator inference

Pathway: myo-inositol biosynthesis (polyol metabolism) in Bacteroides thetaiotaomicron (strain ATCC 29148 / DSM 2079 / JCM 5827 / CCUG 10774 / NCTC 10582 / VPI-5482 / E50).
